1,4-bis(4-hydroxyiminomethylpyridinium)butane dibromide
Rattus norvegicus, Comparative Toxicogenomics Database, MeSH C515196

1,4-bis(4-hydroxyiminomethylpyridinium)butane dibromide results in decreased activity of protein:
- Cat, Gsr (PMID 37572873)

1,4-bis(4-hydroxyiminomethylpyridinium)butane dibromide results in increased activity of protein:
- Gpx1, Sod1 (PMID 37572873)

Interactions in context:
- 1,4-bis(4-hydroxyiminomethylpyridinium)butane dibromide inhibits the reaction [Dichlorvos results in decreased activity of ACHE protein] (PMID 23220589)
- 1,4-bis(4-hydroxyiminomethylpyridinium)butane dibromide inhibits the reaction [Paraoxon results in decreased activity of ACHE protein] (PMID 23220589)
- 1,4-bis(4-hydroxyiminomethylpyridinium)butane dibromide inhibits the reaction [tabun results in decreased activity of ACHE protein] (PMID 16092078, 23220589)

Effects on cell and tissue processes:
- 1,4-bis(4-hydroxyiminomethylpyridinium)butane dibromide affects glutathione metabolic process, in Serum (PMID 38992768)
- [1,4-bis(4-hydroxyiminomethylpyridinium)butane dibromide affects glutathione metabolic process] which results in decreased abundance of Glutathione, in Serum (PMID 38992768)
- 1,4-bis(4-hydroxyiminomethylpyridinium)butane dibromide results in increased lipid oxidation, in Serum (PMID 38992768)
- [1,4-bis(4-hydroxyiminomethylpyridinium)butane dibromide results in increased lipid oxidation] which results in increased abundance of Malondialdehyde, in Serum (PMID 38992768)
- 1,4-bis(4-hydroxyiminomethylpyridinium)butane dibromide inhibits the reaction [cyclohexyl methylphosphonofluoridate results in increased neuron death] (PMID 17685413)
- 1,4-bis(4-hydroxyiminomethylpyridinium)butane dibromide results in increased positive regulation of lipid catabolic process, in Brain (PMID 37572873)
- 1,4-bis(4-hydroxyiminomethylpyridinium)butane dibromide results in increased positive regulation of protein oxidation, in Brain (PMID 37572873)
- 1,4-bis(4-hydroxyiminomethylpyridinium)butane dibromide results in increased protein oxidation, in Serum (PMID 38992768)
- 1,4-bis(4-hydroxyiminomethylpyridinium)butane dibromide results in increased superoxide dismutase activity, in Serum (PMID 38992768)
